Thiamine diphosphate biosynthesis in Prochlorococcus marinus (strain MIT 9301)

Class: Cofactor biosynthesis

Member: Phosphomethylpyrimidine synthase, gene thiC (P9301_18041), UniProt A3PFA2, EC 4.1.99.17
  5-amino-1-(5-phospho-beta-D-ribosyl)imidazole + S-adenosyl-L-methionine = 4-amino-2-methyl-5-(phosphooxymethyl)pyrimidine + CO + 5'-deoxyadenosine + formate + L-methionine + 3 H(+) [RHEA:24840]
  Cofactors: [4Fe-4S] cluster
  Function: Catalyzes the synthesis of the hydroxymethylpyrimidine phosphate (HMP-P) moiety of thiamine from aminoimidazole ribotide (AIR) in a radical S-adenosyl-L-methionine (SAM)-dependent reaction.
  Evidence for the pathway: by sequence model
Member: Thiazole synthase, gene thiG (P9301_18541), UniProt A3PFF2, EC 2.8.1.10
  [ThiS sulfur-carrier protein]-C-terminal-Gly-aminoethanethioate + 2-iminoacetate + 1-deoxy-D-xylulose 5-phosphate = [ThiS sulfur-carrier protein]-C-terminal Gly-Gly + 2-[(2R,5Z)-2-carboxy-4-methylthiazol-5(2H)-ylidene]ethyl phosphate + 2 H2O + H(+) [RHEA:26297]
  Location: Cytoplasm
  Function: Catalyzes the rearrangement of 1-deoxy-D-xylulose 5-phosphate (DXP) to produce the thiazole phosphate moiety of thiamine. Sulfur is provided by the thiocarboxylate moiety of the carrier protein ThiS. In vitro, sulfur can be provided by H(2)S.
  Evidence for the pathway: by sequence model
